Regulation of reactive oxygen species metabolic process enabled by kdm4aa Drer
Organism: Danio rerio
Type: Gene Ontology causal activity model
Gene products: kdm4aa

Activities:
1. activity of kdm4aa [PMID 41797481]
   is causally upstream of or within regulation of reactive oxygen species metabolic process [PMID 41797481]

2. activity of kdm4aa [PMID 41797481]
   is causally upstream of or within regulation of ATP metabolic process [PMID 41797481]